Organism: Schizosaccharomyces pombe (strain 972 / ATCC 24843) (Fission yeast)

Member: tRNA wybutosine-synthesizing protein 4, gene ppm2, UniProt O60157, EC 2.1.1.290, 2.3.1.231
  7-[(3S)-3-amino-3-carboxypropyl]wyosine(37) in tRNA(Phe) + S-adenosyl-L-methionine = 7-[(3S)-(3-amino-3-methoxycarbonyl)propyl]wyosine(37) in tRNA(Phe) + S-adenosyl-L-homocysteine [RHEA:36903]
  7-[(3S)-(3-amino-3-methoxycarbonyl)propyl]wyosine(37) in tRNA(Phe) + S-adenosyl-L-methionine + CO2 = wybutosine(37) in tRNA(Phe) + S-adenosyl-L-homocysteine + 2 H(+) [RHEA:37119]
  Location: Cytoplasm
Member: tRNA wybutosine-synthesizing protein 2, gene trm12, UniProt Q09832, EC 2.5.1.114
  4-demethylwyosine(37) in tRNA(Phe) + S-adenosyl-L-methionine = 4-demethyl-7-[(3S)-3-amino-3-carboxypropyl]wyosine(37) in tRNA(Phe) + S-methyl-5'-thioadenosine + H(+) [RHEA:36355]
  Location: Cytoplasm. Nucleus
  Function: S-adenosyl-L-methionine-dependent transferase that acts as a component of the wybutosine biosynthesis pathway. Wybutosine is a hyper modified guanosine with a tricyclic base found at the 3'-position adjacent to the anticodon of eukaryotic phenylalanine tRNA. Catalyzes the transfer of the alpha-amino-alpha-carboxypropyl (acp) group from S-adenosyl-L-methionine to the C-7 position of 4-demethylwyosine (imG-14) to produce wybutosine-86 (By similarity).
Member: S-adenosyl-L-methionine-dependent tRNA 4-demethylwyosine synthase, gene tyw1, UniProt O59761, EC 4.1.3.44
  N(1)-methylguanosine(37) in tRNA(Phe) + pyruvate + S-adenosyl-L-methionine = 4-demethylwyosine(37) in tRNA(Phe) + 5'-deoxyadenosine + L-methionine + CO2 + H2O [RHEA:36347]
  Cofactors: [4Fe-4S] cluster
Member: tRNA wybutosine-synthesizing protein 3, gene tyw3, UniProt Q9UTA5, EC 2.1.1.282
  4-demethyl-7-[(3S)-3-amino-3-carboxypropyl]wyosine(37) in tRNA(Phe) + S-adenosyl-L-methionine = 7-[(3S)-3-amino-3-carboxypropyl]wyosine(37) in tRNA(Phe) + S-adenosyl-L-homocysteine + H(+) [RHEA:36635]
  Function: S-adenosyl-L-methionine-dependent methyltransferase that acts as a component of the wybutosine biosynthesis pathway. Wybutosine is a hyper modified guanosine with a tricyclic base found at the 3'-position adjacent to the anticodon of eukaryotic phenylalanine tRNA. Probably methylates N-4 position of wybutosine-86 to produce wybutosine-72 (By similarity).

Pathway: wybutosine-tRNA(Phe) biosynthesis (trna modification) in Schizosaccharomyces pombe (strain 972 / ATCC 24843) (Fission yeast).
